Regulator: ALDH5A1
Type: protein
Organism: Homo sapiens
Identifier: P51649
Protein name: Succinate-semialdehyde dehydrogenase, mitochondrial

Targets:
- ALDH5A1 up-regulates the quantity of succinate(2-) (small molecule) by chemical modification. PMID 19300440
- ALDH5A1 down-regulates the quantity of 4-oxobutanoate (small molecule) by chemical modification. PMID 19300440